SIKE1: innate immunity interactions
Curated in InnateDB. Organism: Homo sapiens.

- EMD physically interacts with SIKE1 (physical interaction). affinity chromatography technology, epithelial cell, cervical cancer cell line, PMID 17620012
- IKBKE physically interacts with SIKE1 (physical interaction). anti tag coimmunoprecipitation, kidney cell line, PMID 16281057
- TBK1 physically interacts with SIKE1 (physical interaction). anti tag coimmunoprecipitation, kidney cell line, PMID 16281057